Data on one enzyme class from the literature (BRENDA)
Reaction: (2E,6E)-farnesyl diphosphate + H2O = (+)-T-muurolol + diphosphate
Reaction and mechanism in Streptomyces clavuligerus: (2E,6E)-farnesyl diphosphate + H2O = (+)-T-muurolol + diphosphate (cyclization mechanism involves an intermediate nerolidyl diphosphate leading to a helminthogermacradienyl cation. After a 1,3-hydride shift of the original H-1si of FPP, cyclization and deprotonation result in product (+)-T-muurolol) [Hu 2011]
Substrates and products in Streptomyces clavuligerus: (2E,6E)-farnesyl diphosphate + H2O -> (+)-T-muurolol + diphosphate (product: (+)-T-muurolol i.e. (1R,4R,4aS,8aR)-1,6-dimethyl-4-(propan-2-yl)-1,2,3,4,4a,7,8,8a-octahydronaphthalen-1-ol) [Hu 2011]; (2E,6E)-farnesyl diphosphate + H2O -> (+)-T-muurolol + diphosphate (cyclization mechanism a 1,3-hydride shift of the original H-1si of FPP; product: more than 95% of product) [Hu 2011]
KM in Streptomyces clavuligerus: 0.0027 mM for (2E,6E)-farnesyl diphosphate (30°C, pH not specified in the publication, presence of Mg2+) [Hu 2011]; 0.0027 mM for (2E,6E)-farnesyl diphosphate (30°C, pH not specified in the publication) [Hu 2011]
kcat in Streptomyces clavuligerus: 0.00163 s-1 for (2E,6E)-farnesyl diphosphate (30°C, pH not specified in the publication, presence of Mg2+) [Hu 2011]; 0.00163 s-1 for (2E,6E)-farnesyl diphosphate (30°C, pH not specified in the publication) [Hu 2011]
Cloning in Streptomyces clavuligerus: expression in Escherichia coli [Hu 2011]
Substrates and products in Streptomyces clavuligerus ATCC 27064: (2E,6E)-farnesyl diphosphate + H2O -> (+)-T-muurolol + diphosphate (product: (+)-T-muurolol i.e. (1R,4R,4aS,8aR)-1,6-dimethyl-4-(propan-2-yl)-1,2,3,4,4a,7,8,8a-octahydronaphthalen-1-ol) [Hu 2011]; (2E,6E)-farnesyl diphosphate + H2O -> (+)-T-muurolol + diphosphate (cyclization mechanism a 1,3-hydride shift of the original H-1si of FPP; product: more than 95% of product) [Hu 2011]

Enzyme: EC 4.2.3.98: (+)-T-muurolol synthase.
Class: Lyases > Carbon-oxygen lyases > Acting on phosphates
Synonyms: SCLAV_p0068, SSCG_03688
Protein in Streptomyces clavuligerus: SCLAV_p0068 (B5GW45) [Hu 2011]
Names used in Streptomyces clavuligerus: SCLAV_p0068 [Hu 2011]; SSCG_03688 [Hu 2011]
Protein in Streptomyces clavuligerus ATCC 27064: SCLAV_p0068 (B5GW45) [Hu 2011]

References:
[Hu 2011] Hu, Y.; Chou, W.K.; Hopson, R.; Cane, D.E. Genome mining in Streptomyces clavuligerus: expression and biochemical characterization of two new cryptic sesquiterpene synthases (2011), Chem. Biol., 18, 32-37.